LI_MYB5_WT-(COL)SEED_DN
Arabidopsis thaliana, PlantGSEA

Down-expressed genes identified in the microarray analysis using myb5 and wildtype (Col) seeds (Table S6 PubmedID:19136646)

Collection: Literature

Genes (21):
- AOC3 (allene oxide cyclase 3)
- AT1G17860 (Kunitz family trypsin and protease inhibitor protein)
- AT1G66320 (F-box/RNI-like superfamily protein)
- AT2G33360 (cadherin EGF LAG seven-pass G-type receptor, putative (DUF3527))
- AT2G44120 (Ribosomal protein L30/L7 family protein)
- AT3G52550 (transcription repressor OFP15-like protein)
- AT4G33810 (Glycosyl hydrolase superfamily protein)
- AT5G17630 (Nucleotide/sugar transporter family protein)
- AT5G22580 (Stress responsive A/B Barrel Domain-containing protein)
- AT5G60630 (uncharacterized protein)
- CYP710A2 (cytochrome P450, family 710, subfamily A, polypeptide 2)
- GL2 (HD-ZIP IV family of homeobox-leucine zipper protein with lipid-binding START domain-containing protein)
- JR1 (Mannose-binding lectin superfamily protein)
- LTP (lipid transfer protein)
- MES4 (methyl esterase 4)
- MES6 (methyl esterase 6)
- MYB5 (myb domain protein 5)
- MYBL2 (MYB-like 2)
- SVB (plant/protein (Protein of unknown function, DUF538))
- TET11 (tetraspanin11)
- UGD1 (UDP-glucose dehydrogenase 1)
